Serum carnosinase (MGC68563 protein, cndp1, UniProt Q6PA54)

Organism: not recorded
Cofactors: Manganese

Reactions catalysed
Carnosine + Water => β-Alanine + L-Histidine